Biosynthesis of merosterol in Scytonema sp. PCC 10023

Organism: Scytonema sp. PCC 10023 (NCBI taxon 1680591)
Biosynthetic class: terpene
Locus: KY464182.1
Annotation: completeness unknown, quality questionable.

Compounds
merosterol

Genes, in cluster order
mstA (ATN39895.1; 557 aa, + strand): MstA. predicted role: biosynthetic, additional; domains Trp_halogenase
mstB (ATN39896.1; 454 aa, + strand): MstB. predicted role: biosynthetic, additional; domains p450
mstC (ATN39897.1; 296 aa, + strand): MstC. predicted role: biosynthetic, additional; domains ubiA
mstD (ATN39898.1; 216 aa, + strand): MstD. predicted role: biosynthetic, additional; domains DUF98
mstE (ATN39899.1; 366 aa, + strand): MstE
mstF (ATN39900.1; 359 aa, + strand): MstF
mstG (ATN39901.1; 358 aa, + strand): MstG
mstH (ATN39902.1; 650 aa, + strand): MstH. predicted role: biosynthetic, additional; domains DXP_synthase_N
mstI (ATN39903.1; 420 aa, + strand): MstI
mstJ (ATN39904.1; 341 aa, + strand): MstJ. predicted role: biosynthetic, additional
mstK (ATN39905.1; 401 aa, + strand): MstK
mstL (ATN39906.1; 289 aa, + strand): MstL
mstM (ATN39907.1; 285 aa, + strand): MstM
mstN (ATN39908.1; 361 aa, + strand): MstN
mstO (ATN39909.1; 352 aa, + strand): MstO. predicted role: biosynthetic, additional
mstP (ATN39910.1; 261 aa, + strand): MstP. predicted role: biosynthetic, additional; domain order oMT
mstQ (ATN39911.1; 446 aa, + strand): MstQ. predicted role: biosynthetic, additional; domains p450
mstS (ATN39912.1; 396 aa, + strand): MstS
mstT (ATN39913.1; 354 aa, + strand): MstT

References: PMID 28370791